Pathway figure: Trans-omic analysis reveals opposite metabolic dysregulation between feeding and fasting in liver associated with obesity
Paper: Trans-omic analysis reveals opposite metabolic dysregulation between feeding and fasting in liver associated with obesity. Yunfan Bai, et al. iScience. 2024 Mar 15;27(3). PMC10960062, F6
Text mining of the figure suggests these Homo sapiens genes: MICE, TF, PPARG, BRD4, FOXA1, CREBBP, TAF3, RXRA, ALDOB, FBP1, ALDOC, ALDOA, AGXT2, PKLR, GPT2, LDHA, PGK1, GCK, PDHB, GPT, GPS2, PROX1, EP300, XBP1, RORA, STAG2, TBP, NELFA, NCOR2, NR1D1, PFKL, AGXT, PKM, TPI1

Caption: Comparison of the differential regulatory trans-omic network and glycolysis/gluconeogenesis pathway between ad libitum feeding and 16 h fasting(A) Differential regulatory trans-omic network including differentially expressed molecules and differential regulations at ad libitum feeding and 16 h fasting (left).34 The percentages are calculated by dividing the total number of measured molecules or background molecules. The numbers of activating and inhibiting Allosteric Regulation (edge) regulated by Metabolite (Allosteric Regulator) (node) in ob/ob mice (right). The size of node and width of edge indicate the number of Metabolite (Allosteric Regulator) and Allosteric Regulation; we show the numbers around nodes and edges. See also Figures S8–S11.(B) Metabolic reactions, molecules, and regulations in Glycolysis/Gluconeogenesis pathway (mmu00010) extracted from the differential regulatory trans-omic network at ad libitum feeding (top left) and 16 h fasting (bottom left).34 Bar plots are shown on the corresponding nodes as the means and standard error of the mean of replicates in WT and ob/ob mice. For metabolites as substrates or products in Glycolysis/Gluconeogenesis pathway, we showed bar plots for all measured molecules. The colors of frame and edge indicate the changed direction. Diamond nodes indicate metabolic reactions. Black edges indicate the metabolic reactions between substrates and products. Black circles indicate the metabolites that were not measured. From metabolite to metabolic reaction, only allosteric regulations are colored. We counted the numbers of differentially expressed TF, Enzyme mRNA, Enzyme Protein, Metabolite, Metabolite (Allosteric Regulator), and differential regulations in Glycolysis/Gluconeogenesis pathway at ad libitum feeding (top right) and 16 h fasting (bottom right). We used the size of node and the width of edge to indicate them. For those with more than 30 or less than 2, we used one size respectively (>30, 30, <2, 2) in case too big or too small nodes and edges. Specific numbers were shown around nodes and edges. Note that the plotting scales are different from Figures 6A (right) and 6B (right). See Figures S12–S18 for other metabolic pathways. Red, increased molecules or activating regulations in ob/ob mice; blue, decreased molecules or inhibiting regulations in ob/ob mice; gray, unchanged molecules between WT and ob/ob mice; magenta, metabolic reaction is both activated and inhibited in ob/ob mice
